Adenosylcobalamin biosynthesis in Sorangium cellulosum (strain So ce56) (Polyangium cellulosum (strain So ce56))

Class: Cofactor biosynthesis

Member: Cobalt transport protein CbiM, gene cbiM (sce0249), UniProt A9GQ89
  Location: Cell inner membrane; Multi-pass membrane protein
  Function: Part of the energy-coupling factor (ECF) transporter complex CbiMNOQ involved in cobalt import.
  Evidence for the pathway: by sequence model
Member: Cobalamin biosynthesis protein CobD, gene cobD (sce0211), UniProt A9GM39
  Location: Cell membrane; Multi-pass membrane protein
  Function: Converts cobyric acid to cobinamide by the addition of aminopropanol on the F carboxylic group.
  Evidence for the pathway: by sequence model
Member: Cobyric acid synthase, gene cobQ (sce0210), UniProt A9GM36
  Function: Catalyzes amidations at positions B, D, E, and G on adenosylcobyrinic A,C-diamide. NH(2) groups are provided by glutamine, and one molecule of ATP is hydrogenolyzed for each amidation.
  Evidence for the pathway: by sequence model
